botulinum toxin type F
Mus musculus, Comparative Toxicogenomics Database, MeSH C096321

Interactions in context:
- botulinum toxin type F results in increased cleavage of and results in increased degradation of VAMP2 protein (PMID 26615023)

Effects on cell and tissue processes:
- botulinum toxin type F results in decreased spontaneous neurotransmitter secretion, in Mouse Embryonic Stem Cells, Neurons (PMID 26615023)
